Reaction: S-adenosyl-L-homocysteine (MNXM1102167) + H(+) (MNXM1) + tacrolimus (MNXM737805) = S-adenosyl-L-methionine (MNXM1363767) + 15-DMT or M-III, 15-O-desmethyl tacrolimus (MNXM744406)
Mass and charge balanced.

The same reaction in each source database:
- BiGG: S-Adenosyl-L-methionine + 15-DMT or M-III, 15-O-desmethyl tacrolimus = H+ + S-Adenosyl-L-homocysteine + Tacrolimus

Names: Demethylation of tacrolimus to 15-O-desmethyl tacrolimus in hepatocytes

Source identifiers: BiGG 15DMThr
MetaNetX MNXR153814
